Curated chemical-gene interactions, Comparative Toxicogenomics Database
Organism: organism not stated

The compound results in increased expression of mRNA:
- TNF (PMID 1494579)

Compound: Quartz (MeSH D011791)
